MNXR148231: Secondary alcohol:NADP+ oxidoreductase

Reaction: NADP(+) + R-CHOH-R' = R-CO-R' + NADPH
Not balanced or not checked.
EC numbers: 1.1.1.184 (carbonyl reductase (NADPH))

The same reaction in each source database:
- ModelSEED rxn06412 (Secondary alcohol:NADP+ oxidoreductase; R-CHOH-R':NADP+ oxidoreductase; R03557): NADP + R-CHOH-R' = NADPH + H+ + R-CO-R'
